# Acetyl-[acyl-carrier protein]
KEGG compound C03939
Also called: Acetyl-[acp]

## Properties
- Formula: C2H3OSR

## Reactions
- Acetyl-CoA + Acyl-carrier protein <=> CoA + Acetyl-[acyl-carrier protein] (R01624, EC 2.3.1.38, 2.3.1.85)
- Acetyl-[acyl-carrier protein] + Malonyl-[acyl-carrier protein] <=> Acetoacetyl-[acp] + CO2 + Acyl-carrier protein (R04355, EC 2.3.1.179, 2.3.1.41)
- Malonyl-[acyl-carrier protein] + Biotinyl-[protein] <=> Acetyl-[acyl-carrier protein] + Carboxybiotinyl-[protein] (R08936, EC 2.1.3.10)
- Acetyl-[acyl-carrier protein] + Malonate <=> Malonyl-[acyl-carrier protein] + Acetate (R08944, EC 2.3.1.187)
- ATP + Acetate + Acyl-carrier protein <=> AMP + Diphosphate + Acetyl-[acyl-carrier protein] (R09475, EC 6.2.1.35)
- Malonyl-[acyl-carrier protein] <=> Acetyl-[acyl-carrier protein] + CO2 (R09482, EC 4.1.1.124, 4.1.1.87)
- Acetyl-[acyl-carrier protein] + 3-Oxoacyl-[acyl-carrier protein] <=> 3-Carboxymethyl-3-hydroxy-acyl-[acp] + Acyl-carrier protein (R13237, EC 2.3.3.22)

## Pathways
- Fatty acid biosynthesis (map00061)
- Metabolic pathways (map01100)
- Fatty acid metabolism (map01212)

## Modules
- Fatty acid biosynthesis, initiation (M00082)
- Fatty acid biosynthesis, elongation (M00083)

## Classification
- Lipids > FA  Fatty acyls > FA07 Fatty esters > FA0706 Fatty acyl ACPs

## Comment
- Generic compound in reaction hierarchy

## Cross-references
- PubChem: 6663
